Enzyme: 5-(carboxyamino)imidazole ribonucleotide mutase
EC 5.4.99.18
Class: Isomerases > Intramolecular transferases > Transferring other groups
Systematic name: 5-carboxyamino-1-(5-phospho-D-ribosyl)imidazole carboxymutase
Also called: N5-CAIR mutase; PurE; N5-carboxyaminoimidazole ribonucleotide mutase; class I PurE

Reaction:
5-carboxyamino-1-(5-phospho-D-ribosyl)imidazole = 5-amino-1-(5-phospho-D-ribosyl)imidazole-4-carboxylate

Reactions in KEGG:
5-Carboxyamino-1-(5-phospho-D-ribosyl)imidazole <=> 1-(5-Phospho-D-ribosyl)-5-amino-4-imidazolecarboxylate (R07405)

Substrates:
5-carboxyamino-1-(5-phospho-D-ribosyl)imidazole

Products:
5-amino-1-(5-phospho-D-ribosyl)imidazole-4-carboxylate

Pathways:
Purine metabolism (map00230)
Metabolic pathways (map01100)
Biosynthesis of secondary metabolites (map01110)

Comment:
In eubacteria, fungi and plants, this enzyme, along with EC 6.3.4.18, 5-(carboxyamino)imidazole ribonucleotide synthase, is required to carry out the single reaction catalysed by EC 4.1.1.21, phosphoribosylaminoimidazole carboxylase, in vertebrates [6]. In the absence of EC 6.3.2.6, phosphoribosylaminoimidazolesuccinocarboxamide synthase, the reaction is reversible [3]. The substrate is readily converted into 5-amino-1-(5-phospho-D-ribosyl)imidazole by non-enzymic decarboxylation [3].

Orthologs:
5-(carboxyamino)imidazole ribonucleotide mutase (purE, K01588): E. coli purE

History:
EC 5.4.99.18 created 2006
